Regulated entity: TUFM
Type: protein
Organism: Homo sapiens
Identifier: P49411
Protein name: Elongation factor Tu, mitochondrial

Curated causal relations that act on it:
1. PINK1 (Serine/threonine-protein kinase PINK1, mitochondrial) down-regulates the activity of TUFM by phosphorylation at Ser219 (ETPVIVGsALCALEG).
  Evidence (PMID 33113344; Homo sapiens, HeLa cell): PINK1 interacts with the autophagy effector TUFm and phosphorylates TUFm at Ser222. These results indicated that p222-hTUFm sequestered more monomer Atg5 and reduced the conjugated Atg5-Atg12 complex to subdue mitophagy.